lysozyme (glycosyl hydrolase 25 family) (EC 3.2.1.17): catalytic mechanism

Cpl-1 lysin from Bacteriophage cp-1 catalyses the hydrolysis of the 1,4-beta-linkages between N-acetyl-D-glucosamine and N-acetylmuramic acid in peptidoglycan heteropolymers of prokaryote cell walls. On binding to choline, the enzymes geometry changes, its specificity increases, and catalytic activity is increased. Cpl-1 is used against bacteria such as Streptococcus pneumoniae (which causes pneumonia), as it kills the bacteria by breaking down its cell wall.
Reference protein: Lysozyme, CPL1 (P15057) of Streptococcus phage Cp-1 (Bacteriophage Cp-1)
Reaction: water (CHEBI:15377) + beta-MurNAc-(1->4)-beta-D-GlcpNAc (CHEBI:87004) => N-acetyl-beta-D-muramic acid (CHEBI:40729) + N-acetyl-beta-D-glucosamine (CHEBI:28009)

Mechanism proposal 1 (rating 2 of 3): More recent evidence suggests a mechanism which proceeds via an oxazoline ion. Glu94 donates a proton to the glycosidic oxygen causing the cleavage of the glycosidic bond and the formation of the oxazoline ion. A water molecule is then activated by Glu94 which hydrolyzes the oxazoline ion.
Step 1. Glu94 donates a proton to the glycosidic oxygen. The glycosidic bond is cleaved when the oxygen of the N-acetyl group attacks C1. The subsequent oxazoline ion formed is stabilized by Asp10.
Step 2. Glu94 activates a water molecule which attacks C1 and the oxazoline ion collapses into the product.
Chemical components: cyclisation, overall product formed, bimolecular nucleophilic substitution, hydrolysis, native state of enzyme regenerated, decyclisation, overall reactant used, proton transfer, intramolecular nucleophilic substitution
References: The crystal structure of a family GH25 lysozyme from Bacillus anthracis implies a neighboring-group catalytic mechanism with retention of anomeric configuration. (PMID:19595298)

Mechanism proposal 2 (rating 1 of 3): Asp 10 acts as a general base, activating a water molecule for nucleophilic attack at the carbon atom of the glycosidic bond. As the glycosidic bond cleaves, protonated Glu 94 acts as a general acid by protonating the leaving group oxygen atom.
Step 1. Glu94 donates a proton to the glycosidic oxygen which promotes the cleavage of the glycosidic bond.
Step 2. Asp10 activates a water molecule which attacks the oxycarbenium ion.
Step 3. Asp92 and Asp182 regenerate the catalytic residues in their native states.
Chemical components: bimolecular nucleophilic addition, overall product formed, native state of enzyme regenerated, heterolysis, overall reactant used, proton transfer
References: Structural Basis for Selective Recognition of Pneumococcal Cell Wall by Modular Endolysin from Phage Cp-1 (PMID:14527392)

Catalytic residues:
- Asp10 (Asp10 in PDB 1oba chain A, CATH 3.20.20.80): activator, electrostatic stabiliser, increase nucleophilicity, proton acceptor, proton donor
- Asp92 (Asp92 in PDB 1oba chain A, CATH 3.20.20.80): proton donor
- Glu94 (Glu94 in PDB 1oba chain A, CATH 3.20.20.80): activator, increase nucleophilicity, promote heterolysis, proton acceptor, proton donor
- Asp182 (Asp182 in PDB 1oba chain A, CATH 3.20.20.80): proton acceptor
